Pathway figure: A working model for the integrated regulation of Pchlide accumulation and hypocotyl elongation in etiolated seedlings under soil
Paper: Ethylene-orchestrated circuitry coordinates a seedling’s response to soil cover and etiolated growth. Shangwei Zhong, et al. Proc Natl Acad Sci U S A. 2014 Mar 18;111(11):3913-3920. PMC3964075, F8

Caption: A working model for the integrated regulation of Pchlide accumulation and hypocotyl elongation in etiolated seedlings under soil. (Left) A diagram of the seedlings grown in different soil environments. (Right) The model showing the signaling pathway that enables seedlings to grow out of soil and survive the critical dark-to-light transition. After germination under soil, the etiolated seedlings produce ethylene in response to the mechanical stress of the soil. Through the EIN3/EIL1 proteins, ethylene activates a PIF3–ERF1 transcriptional circuitry to synchronize tissue-specific developments in etiolated seedlings. The ERF1 pathway most likely regulates hypocotyl cell elongation so that the etiolated seedlings can better penetrate the soil cover, whereas the PIF3 pathway simultaneously modulates the preassembly of photosynthetic machinery in the cotyledon. The coupling of these two processes enables seedlings to rapidly acquire photosynthetic capacity without being damaged by photooxidation during their initial transition from dark to light.
